Pathway figure: Filamin and Phospholipase CE Are Required for Calcium Signaling in the Caenorhabditis elegans Spermatheca
Paper: Filamin and Phospholipase C-ε Are Required for Calcium Signaling in the Caenorhabditis elegans Spermatheca. Ismar Kovacevic, et al. PLoS Genet. 2013 May;9(5):e1003510. PMC3650001, F9
Possible Caenorhabditis elegans genes, matched automatically to the figure's text: inx-12, fln-1, itr-1, plc-1, lfe-2, mlc-4, let-502, nmy-1, mel-11

Caption: The diagram represents a working model of the spermathecal calcium signaling pathway. Green lines indicate interactions that promote cell contraction, and magenta lines indicate those which inhibit contraction. Dashed lines indicate possible regulatory interactions. We propose FLN-1 acts upstream or in parallel to PLC-1 to initiate calcium release via ITR-1. FLN-1 also plays a downstream role in contraction and maintenance of the F-actin cytoskeleton.
